# Mifepristone (JAN/USAN/INN)
KEGG drug D00585
Also called: Korlym (TN); Mifeprex (TN)

## Properties
* Formula: C29H35NO2
* Exact mass: 429.2668
* Mol weight: 429.59

## Efficacy
* Abortifacient, Contraceptive, Progesterone receptor antagonist

## Targets
* NR3C3 (PGR)
* NR3C1 (GR)

## Pathways of the targets
* Neuroactive ligand-receptor interaction (hsa04080)
* Oocyte meiosis (hsa04114)
* Progesterone-mediated oocyte maturation (hsa04914)
* Estrogen signaling pathway (hsa04915)

## Metabolism
* Enzyme: CYP3A4

## Interactions
* CYP inhibition: CYP3A

## Class
* Hormonal agent
* DG01667  Progesterone receptor antagonist
* Metabolizing enzyme substrate
* DG01633  CYP3A/CYP3A4 substrate
* DG02913  CYP3A4 substrate
* Metabolizing enzyme inhibitor
* DG02852  CYP3A/CYP3A4 inhibitor

## Classification
* Anatomical Therapeutic Chemical (ATC) classification > G GENITO URINARY SYSTEM AND SEX HORMONES > G03 SEX HORMONES AND MODULATORS OF THE GENITAL SYSTEM > G03X OTHER SEX HORMONES AND MODULATORS OF THE GENITAL SYSTEM > G03XB Progesterone receptor modulators > G03XB01 Mifepristone
* USP drug classification > Hormonal Agents, Stimulant/Replacement/Modifying (Sex Hormones/Modifiers) > Hormonal Agents, Stimulant/Replacement/Modifying (Sex Hormones/Modifiers), Other > Mifepristone
* Drug groups > Hormonal agent > DG01667  Progesterone receptor antagonist
* Drug groups > Metabolizing enzyme substrate > DG01633  CYP3A/CYP3A4 substrate > DG02913  CYP3A4 substrate
* Drug groups > Metabolizing enzyme inhibitor > DG02852  CYP3A/CYP3A4 inhibitor
* Target-based classification of drugs > Nuclear receptors > Estrogen like receptors > 3-Ketosteroid receptor > NR3C1 (GR)
* Target-based classification of drugs > Nuclear receptors > Estrogen like receptors > 3-Ketosteroid receptor > NR3C3 (PGR)
* New drug approvals in the USA [br08319.html] > New molecular entities and new therapeutic biological products
* New drug approvals in the USA, Europe and Japan [br08328.html] > Approval dates by FDA, EMA and PMDA
* Drug metabolizing enzymes and transporters [br08309.html] > Drug metabolizing enzymes

## Comment
* Treatment of gynecological disorders
* Same as: C07652
* ATC code: G03XB01
* Product: D00585<US>
* Product (mixture): D12586<JP>

## Cross-references
* CAS: 84371-65-3
* PubChem: 7847651
* ChEBI: 50692
* PDB-CCD: 486[PDBj]
* LigandBox: D00585
* J-GLOBAL: J23.743D
